EC 1.1.1.105: all-trans-retinol dehydrogenase (NAD+) (BRENDA) (part 1 of 2)
Synonyms: ADH, alcohol dehydrogenase, all-trans retinol dehydrogenase, all-trans-retinol dehydrogenase, dehydrogenase, retinol, DHRS9, epidermal retinol dehydrogenase 2, LOC100185899, MDR, microsomal retinol dehydrogenase, mRDH1, NAD+-dependent retinoid-active short-chain dehydrogenase/reductase, P32, PDHC, photoreceptor retinol dehydrogenase isoform C, RDH-E2, RDH-like SDR, Rdh1, RDH10, RDH10a, RDH10b, RDH10c, RDH12, RDH16, RDH2, RDH7, RDH8, RDHE2, RDHE2S, RDHL, retinal reductase, retinene reductase, retinoid dehydrogenase/reductase, retinol dehydrogenase (vitamin A1), retinol dehydrogenase 10, retinol dehydrogenase 12, retinol dehydrogenase 2, retinol dehydrogenase 4, retinol dehydrogenase epidermal 2, retinol dehydrogenase epidermal 2-similar, RL-HSD, RoDH-4, RoDH-like 3alpha-hydroxysteroid dehydrogenase, RoDH4, SDR16C5, SDR16C6, XP_2120364
MetaCyc pathways: backdoor pathway of androgen biosynthesis; butanol and isobutanol biosynthesis (engineered); pyruvate fermentation to butanol I; pyruvate fermentation to butanol II (engineered); retinoate biosynthesis I; retinol biosynthesis; testosterone and androsterone degradation to androstendione (aerobic); the visual cycle I (vertebrates)
KEGG pathways: Butanoate metabolism; Microbial metabolism in diverse environments; Retinol metabolism; Steroid hormone biosynthesis

Protein in Homo sapiens: RDH16 (O75452) [Gough 1998, Gallego 2006]; studied in [Jurukovski 1999, Lapshina 2003, Liden 2006, Pares 2008, Napoli 2012, Yu 2010]; recombinant enzyme expressed in Sf9 cells [Karlsson 2003]; RDH10 (Q8IZV5) [Takahashi 2009, Adams 2014]; CRLF1 (O75462) [Belyaeva 2003]; SDR16C5 (Q8N3Y7) [Lee 2009, Adams 2017]; RDH12 (Q96NR8) [Moradi 2008]; RDH16 (O75452), RDH10 (Q8IZV5) [Obrochta 2015]
Natural substrates and products in Homo sapiens: 13-cis-retinol + NAD+ -> 13-cis-retinal + NADH + H+ (RoDH-4 can potentially contribute to the biosynthesis of two powerful modulators of gene expression: retinoic acid from retinol and dihydrotestosterone from 3alpha-androstane-diol) [Gough 1998]; all-trans-retinol + NAD+ -> all-trans-retinal + NADH + H+ (RoDH-4 can potentially contribute to the biosynthesis of two powerful modulators of gene expression: retinoic acid from retinol and dihydrotestosterone from 3alpha-androstane-diol) [Gough 1998]; the enzyme is expressed predominantly in the differentiating spinous layers and is under positive, feed-forward regulation by retinoic acid [Jurukovski 1999]; all-trans-retinol + NAD+ -> all-trans-retinal + NADH (RoDH-4 is capable of contributing to the oxidation of retinol to retinaldehyde for retinoic acid biosynthesis in the cellular context) [Gallego 2006]; NAD+-dependent retinoid-active SDRs have higher catalytic efficiencies for the oxidation of 3alpha-hydroxysterols than of retinols [Pares 2008]; all-trans-retinol + NAD+ <=> all-trans-retinal + NADH + H+ (exhibits a strong preference for NAD+/NADH as cofactors. Activity toward all-trans-retinal in the presence of NADH is 2fold lower than activity with all-trans-retinol and NAD+. The preference for NAD+ suggests that RDH-E2 is likely to function in the oxidative direction in vivo, further supporting its potential role in the oxidation of retinol to retinaldehyde for retinoic acid biosynthesis in human keratinocytes) [Lee 2009]; RDH-E2 may be involved in the pathogenesis of psoriasis through its potential role in retinoic acid biosynthesis and stimulation of keratinocyte proliferation [Lee 2009]; all-trans-retinol-[cellular-retinol-binding-protein] + NAD+ => all-trans-retinal-[cellular-retinol-binding-protein] + NADH + H+ [Napoli 2012]
Substrates and products in Homo sapiens: 13-cis-retinol + NAD+ -> 13-cis-retinal + NADH + H+ [Gough 1998]; all-trans-retinol + NAD+ -> all-trans-retinal + NADH + H+ [Gough 1998, Gallego 2006]; the multifunctional enzyme oxidizes the 3alpha-hydroxysteroids androstane-diol and androsterone to dihydrotestosterone and androstanedione, respectively [Gough 1998]; all-trans-retinol + NAD+ -> all-trans-retinal + NADH [Jurukovski 1999, Karlsson 2003]; retinol + NAD+ -> retinal + NADH [Jurukovski 1999, Lapshina 2003]; 3,4-didehydroretinol + NAD+ -> 3,4-didehydroretinal + NADH (60% of the efficiency against all-trans-retinol) [Karlsson 2003]; 5alpha-androstan-3alpha-ol-17-one + NAD+ -> ? + NADH [Karlsson 2003]; androsterone + NAD+ -> ? + NADH [Karlsson 2003, Lapshina 2003]; substrate bound to cellular retinol binding protein is preferred [Lapshina 2003]; retinol bound to cellular retinol binding protein + NAD+ -> retinal bound to cellular retinol binding protein + NADH [Lapshina 2003]; the enzymes utilizes retinol bound to cellular retinol binding protein type I at a much lower rate than free retinol [Gallego 2006]; all-trans-retinal + NADH + H+ -> all-trans-retinol + NAD+ (wild type RDH10 catalyzes both oxidation of all-trans retinol and reduction of all-trans retinal in vitro. On cultured cells, however, oxidation is the favored reaction catalyzed by RDH10.) [Takahashi 2009]; all-trans-retinal-[cellular-retinol-binding-protein] + NADPH + H+ -> all-trans-retinol-[cellular-retinol-binding-protein] + NADP+ [Takahashi 2009]; all-trans-retinol-[cellular-retinol-binding-protein] + NADP+ <=> all-trans-retinal-[cellular-retinol-binding-protein] + NADPH + H+ [Takahashi 2009]; all-trans-retinal + NADH + H+ -> all-trans-retinol + NAD+ [Pares 2008, Lee 2009]; RoDH-4 belongs to the group of short-chain dehydrogenase/reductases that are active toward two types of substrates, retinoids and 3alpha-hydroxysteroids; products: (not stated) [Belyaeva 2003]; all-trans-retinaldehyde + NADH + H+ -> ? [Lee 2009]; all-trans-retinol + NAD+ <=> all-trans-retinal + NADH + H+ (exhibits a strong preference for NAD+/NADH as cofactors. Activity with NAD+ is about 10fold higher than activity in presence of NADP+. Activity toward all-trans-retinal in the presence of NADH is 2fold lower than activity with all-trans-retinol and NAD+) [Lee 2009]; all-trans-retinol + NADP+ <=> all-trans-retinal + NADPH + H+ (exhibits a strong preference for NAD+/NADH as cofactors. Activity with NAD+ is about 10fold higher than activity in presence of NADP+) [Lee 2009]
Substrates and products in Homo sapiens: no activity was detected with 11-cis-retinol or 11-cis-retinaldehyde as substrates with either NAD+/NADH or NADP+/NADPH [Lee 2009]; no activity is detected with 11-cis-retinol or 11-cis-retinaldehyde as substrates with either NAD+/NADH or NADP+/NADPH [Lee 2009]; all-trans-retinal + NADH + H+ <=> all-trans-retinol + NAD+ [Moradi 2008]; all-trans-retinol-[cellular-retinol-binding-protein] + NAD+ => all-trans-retinal-[cellular-retinol-binding-protein] + NADH + H+ (RDH interact with/or recognize holo-CRBP1) [Napoli 2012]; 11-cis-retinol + NAD+ -> ? [Adams 2014]; all-trans retinal + NADH + H+ <=> all-trans-retinol + NAD+ [Adams 2014]; all-trans-retinaldehyde + NADH + H+ <=> all-trans-retinol + NAD+ [Adams 2014]; all-trans-retinol + NAD+ <=> all-trans-retinal + NADH + H+ [Adams 2014]; all-trans-retinol + NAD+ <=> all-trans-retinaldehyde + NADH + H+ [Adams 2014]; the enzyme is not active with NADP+ or NADPH as cofactors [Adams 2014]
Cofactors in Homo sapiens: NAD+ (NAD+ and NADH are the preferred cofactors) [Gough 1998]; NADH (NAD+ and NADH are the preferred cofactors) [Gough 1998]; NAD+ (cofactor) [Jurukovski 1999]; NAD+ (preferred cofactor) [Jurukovski 1999, Gallego 2006]; NAD+ [Karlsson 2003, Lapshina 2003, Liden 2006, Pares 2008, Belyaeva 2003, Napoli 2012, Adams 2014]; NADH [Liden 2006, Pares 2008, Moradi 2008]; NADH (the enzyme has higher affinity for NADH than for NADPH) [Takahashi 2009]; NADPH (the enzyme has lower affinity for NADPH than for NADH) [Takahashi 2009]; NADH (prefers NADH as cofactor) [Pares 2008]; NAD+ (exhibits a strong preference for NAD+/NADH as cofactors. Activity with NAD+ is about 10fold higher than activity in presence of NADP+) [Lee 2009]; NADH (exhibits a strong preference for NAD+/NADH as cofactors) [Lee 2009]; NADP+ (exhibits a strong preference for NAD+/NADH as cofactors. Activity with NAD+ is about 10fold higher than activity in presence of NADP+) [Lee 2009]
Activators (+) in Homo sapiens: retinoic acid-inducible dehydrogenase reductase 3 [Adams 2014]
Inhibitors (-) in Homo sapiens: all-trans-retinol and 13-cis-retinol inhibit RoDH-4 catalyzed oxidation of androsterone [Gough 1998]; 13-cis-retinoic acid [Karlsson 2003]; 3,4-didehydroretinoic acid [Karlsson 2003]; 3,4-didehydroretinol [Karlsson 2003]; cellular retinol binding protein (free form without retinol) [Lapshina 2003]; imidazole (increasing the amount of imidazole in the reaction mixture with purified RDH-E2 from 25 to 225mM significantly decreases RDH-E2 activity) [Lee 2009]
Ki in Homo sapiens: 0.00021 mM for 13-cis-retinoic acid (pH 7.3, 37°C, substrate 3alpha-adiol) [Karlsson 2003]; 0.0011 mM for 13-cis-retinoic acid (pH 7.3, 37°C, substrate androsterone) [Karlsson 2003]; 0.0022 mM for 3,4-didehydroretinol (pH 7.3, 37°C, substrate 3alpha-adiol) [Karlsson 2003]; 0.0025 mM for 3,4-didehydroretinol (pH 7.3, 37°C, substrate androsterone) [Karlsson 2003]; 0.0035 mM for 3,4-didehydroretinoic acid (pH 7.3, 37°C, substrate androsterone) [Karlsson 2003]; 0.0069 mM for 3,4-didehydroretinoic acid (pH 7.3, 37°C, substrate 3alpha-adiol) [Karlsson 2003]; 0.00003 mM for cellular retinol binding protein (pH 7.3, 37°C) [Lapshina 2003]
KM in Homo sapiens: 0.0002 mM for androsterone (pH 7.3, 37°C) [Lapshina 2003]; 0.00024 mM for NAD+ (pH 7.3, 37°C) [Lapshina 2003]; 0.0027 mM for retinol bound to cellular retinol binding protein (pH 7.3, 37°C) [Lapshina 2003]; 0.0011 mM for all-trans-retinol (37°C) [Gallego 2006]; 0.0015 mM for NADPH (wild type enzyme, in 100 mM sodium phosphate, pH 7.4) [Takahashi 2009]; 0.0041 mM for all-trans-retinol (wild type enzyme, in 100 mM sodium phosphate, pH 7.4) [Takahashi 2009]; 0.027 mM for NADP+ (wild type enzyme, in 100 mM sodium phosphate, pH 7.4) [Takahashi 2009]; 0.036 mM for NAD+ (wild type enzyme, in 100 mM sodium phosphate, pH 7.4) [Takahashi 2009]; 0.11 mM for NADH (wild type enzyme, in 100 mM sodium phosphate, pH 7.4) [Takahashi 2009]; 0.57 mM for all-trans-retinal (wild type enzyme, in 100 mM sodium phosphate, pH 7.4) [Takahashi 2009]; 0.000039 mM for all-trans-retinol (pH and temperature not specified in the publication) [Adams 2014]; 0.000039 mM for all-trans-retinol (pH not specified in the publication, temperature not specified in the publication) [Adams 2014]; 0.00006 mM for 11-cis-retinol (pH and temperature not specified in the publication) [Adams 2014]; 0.00046 mM for all-trans-retinaldehyde (pH and temperature not specified in the publication) [Adams 2014]; 0.00046 mM for all-trans retinal (pH not specified in the publication, temperature not specified in the publication) [Adams 2014]; 0.011 mM for NADH (pH and temperature not specified in the publication) [Adams 2014]; 0.011 mM for NADH (pH not specified in the publication, temperature not specified in the publication) [Adams 2014]
kcat in Homo sapiens: 0.02 s-1 for all-trans-retinol (37°C) [Gallego 2006]
Function in Homo sapiens: metabolism (the enzyme catalyzes the first step in all-trans-retinal biosynthesis, modeling of all-trans-retinal homeostasis, overview) [Napoli 2012]; physiological function (RDHE2 does not partner with dehydrogenase/reductase DHRS3/SDR16C1 or cellular retinol binding protein type CRBP1) [Adams 2017]; physiological function (the retinol dehydrogenase activity of RDH10 is activated by retinaldehyde reductase DHRS3. In turn, DHRS3 requires the presence of retinol dehydrogenase RDH10 to display its full catalytic activity. Neither RDH10 nor DHRS3 has to be itself catalytically active to activate each other) [Adams 2014]; physiological function (energy status regulates all-trans-retinoic acid biosynthesis at the rate-limiting step, catalyzed by retinol dehydrogenases. Removing serum from the medium of the human hepatoma cell line HepG2 increases isoforms Rdh10 and Rdh16 mRNA expression 2-3-fold by 4 h, by increasing transcription and stabilizing mRNA. Insulin decreases Rdh10 and Rdh16 mRNA in HepG2 cells incubated in serum-free medium by inhibiting transcription and destabilizing mRNA. Insulin action requires PI3K and Akt, which suppress FoxO1) [Obrochta 2015]
Expression in Homo sapiens: down-regulated (expression of the native RDHE2 is downregulated in the presence of elevated levels of all-trans-retinoic acid) [Adams 2017]; down-regulated (insulin decreases Rdh10 and Rdh16 mRNA in HepG2 cells incubated in serum-free medium by inhibiting transcription and destabilizing mRNA) [Obrochta 2015]; up-regulated (removing serum from the medium of the human hepatoma cell line HepG2 increases isoforms Rdh10 and Rdh16 mRNA expression 2-3-fold by 4 h, by increasing transcription and stabilizing mRNA) [Obrochta 2015]
Localisation in Homo sapiens: membrane (associated with microsomal membrane) [Gough 1998]; microsome [Karlsson 2003, Adams 2014]; microsome (integral membrane protein facing cytosolic side of the membrane) [Lapshina 2003]; membrane [Takahashi 2009]; membrane behaves as an integral membrane protein, RoDH-4 contains four potential membrane-spanning domains [Belyaeva 2003]; endoplasmic reticulum [Lee 2009]; endoplasmic reticulum (RDH-E2 protein exhibits a punctuate localization pattern, surrounding the nucleus suggesting that RDH-E2 is associated with endoplasmic reticulum) [Lee 2009]; membrane (of endoplasmic reticulum) [Lee 2009]; cytosol [Napoli 2012]; microsome (80-94% of all enzyme activity) [Napoli 2012]
Source tissue in Homo sapiens: liver (mRNA for RoDH-4 is abundant in adult liver, where it is translated into RoDH-4 protein. Significant amounts of RoDH-4 message is detected in fetal liver) [Gough 1998]; lung (significant amounts of RoDH-4 message is detected in fetal lung) [Gough 1998]; epidermis (epidermal keratinocytes, gene is expressed predominantly in the differentiating spinous layers) [Jurukovski 1999]; epidermis (retinal dehydrogenase 2 is significantly elevated in psoriatic skin) [Lee 2009]; brain [Moradi 2008]; kidney [Moradi 2008]; liver [Moradi 2008]; pancreas [Moradi 2008]; prostate gland [Moradi 2008]; retina (the highest level of RDH12 expression is in the retina where it is localised to the inner segments and cell bodies of rod and cone photoreceptors) [Moradi 2008]; testis [Moradi 2008]
Post-translational modification in Homo sapiens: no glycoprotein [Lapshina 2003]
Variants in Homo sapiens: G43A/G47A/G49A (the triple mutation completely abolishes the enzymatic activity of RDH10 without affecting its protein level) [Takahashi 2009]; K214A (the mutation completely abolishes the enzymatic activity of RDH10 without affecting its protein level) [Takahashi 2009]; K214R (the mutation completely abolishes the enzymatic activity of RDH10 without affecting its protein level) [Takahashi 2009]; N169A (the mutation completely abolishes the enzymatic activity of RDH10 without affecting its protein level) [Takahashi 2009]; N169D (the mutation completely abolishes the enzymatic activity of RDH10 without affecting its protein level) [Takahashi 2009]; S197A (mutant retains significant enzymatic activities, although lower than that of wild type enzyme) [Takahashi 2009]; S197C (the mutation completely abolishes the enzymatic activity of RDH10 without affecting its protein level) [Takahashi 2009]; S197G (mutant retains significant enzymatic activities, although lower than that of wild type enzyme) [Takahashi 2009]; S197T (the mutation completely abolishes the enzymatic activity of RDH10 without affecting its protein level) [Takahashi 2009]; S197V (the mutation completely abolishes the enzymatic activity of RDH10 without affecting its protein level) [Takahashi 2009]; Y210A (the mutation completely abolishes the enzymatic activity of RDH10 without affecting its protein level) [Takahashi 2009]; Y210F (the mutation completely abolishes the enzymatic activity of RDH10 without affecting its protein level) [Takahashi 2009]; DELTAM1-Y13 truncated RoDH-4 that lacks the first thirteen amino acids of the N-terminal segment is partially active and exhibits the apparent Km value for androsterone similar to that of the wild-type enzyme, truncated mutant behaves as an integral membrane protein [Belyaeva 2003]; DELTAS295-L317 removal of 23 N-terminal hydrophobic amino acids results in significant loss of activity and a 14fold increase in the apparent Km value, truncated mutant behaves as an integral membrane protein [Belyaeva 2003]; DELTAY291-L317 removal of the C-terminal 27 amino acid segment results in about 600fold increase in the apparent Km value, truncated mutant behaves as an integral membrane protein [Belyaeva 2003]; protein that lacked all four hydrophobic segments remains associated with the membrane. Thus, the N-terminal and the C-terminal ends are both important for RoDH-4 activity and the removal of the putative transmembrane segments does not convert RoDH-4 into a soluble protein, suggesting additional sites of membrane interaction [Belyaeva 2003]
Variants in Homo sapiens: C201R (the loss of function mutant is associated with severe loss of retinal functionand early onset severe retinal dystrophy) [Moradi 2008]; RDH8 genotping and phenotyping in Han Chinese population, identification of single nucleotide polymorphisms in RDH8 gene: RDH855b (-1715G/A; rs3760753), RDH851 (-472C/T; rs2233789), and RDH8E5a (7826T/C; rs1644731), overview [Yu 2010]
Subunits in Homo sapiens: x * 36000, SDS-PAGE [Lapshina 2003]
Molecular weight in Homo sapiens: 36000 Da (x * 36000, SDS-PAGE) [Lapshina 2003]; 40000 Da (SDS-PAGE) [Takahashi 2009]; 35000 Da (calculated from amino acid sequence) [Moradi 2008]
Stability in Homo sapiens: gel-filtration of RDH-E2 preparation to remove imidazole results in significant loss of activity (about 90%) despite nearly complete recovery of the protein suggesting that RDH-E2 is sensitive to desalting [Lee 2009]; the enzyme is sensitive to desalting [Lee 2009]
Storage in Homo sapiens: 4°C, reconstitution of enzyme into proteoliposomes, stable for at least 4 months [Lapshina 2003]
Cloning in Homo sapiens: recombinant RoDH-4, expressed in microsomes of Sf9 insect cells [Gough 1998]; retinol dehydrogenase 4 [Jurukovski 1999]; expressed in COS-1 cells [Takahashi 2009]; expressed in Sf9 insect cells and in HEK-293 cells [Lee 2009]; RDH-E2 is expressed in Sf9 insect cells as a fusion to the C-terminal His6-tag [Lee 2009]; RDH8 gene is located on 19p13, DNA and amino acid sequence determination and analysis, RDH8 genotping and phenotyping in Han Chinese population [Yu 2010]; human RDHE2 exhibits a relatively low but reproducible activity when expressed in either HepG2 or HEK293 cells [Adams 2017]; human RDHE2S is unstable when expressed in HEK293 cells. RDHE2S protein produced in Sf9 cells is stable but has no detectable catalytic activity towards retinol [Adams 2017]; expressed in HEK-293 cells and Sf9 insect cells [Adams 2014]; expression in Sf9 cells, HepG2 and HEK293 cells [Adams 2014]
Purification in Homo sapiens: solubilized enzyme is extremely unstable and loses almost 80% of the initial activity even at partially purified stage, purification uses resistance of enzyme to proteolysis at 4°C in the presence of 1% Triton [Lapshina 2003]; preparation of RoDH-4 contains a minor contaminating protein band. Therefore, the exact concentration of RoDH-4 is determined based on the calibration curve constructed from several concentrations of BSA loaded on to the same SDS/PAGE gel [Gallego 2006]; Ni2+-NTA resin column chromatography [Lee 2009]; recombinant enzyme [Lee 2009]
Application in Homo sapiens: medicine (mutations in RDH12 are associated with Leber congenital amaurosis) [Moradi 2008]
Names used in Homo sapiens: retinol dehydrogenase 4 [Gough 1998, Pares 2008]; RoDH-4 [Gough 1998, Lapshina 2003, Gallego 2006]; RDH10 [Takahashi 2009, Napoli 2012, Adams 2014, Obrochta 2015]; retinol dehydrogenase 10 [Takahashi 2009, Adams 2014]; DHRS9 [Pares 2008, Napoli 2012]; NAD+-dependent retinoid-active short-chain dehydrogenase/reductase [Pares 2008]; RDH-like SDR [Pares 2008]; RDHL [Pares 2008]; RL-HSD [Pares 2008]; RoDH-like 3alpha-hydroxysteroid dehydrogenase [Pares 2008]; RoDH4 [Pares 2008]; RoDH-4 RoDH-4 belongs to the group of short-chain dehydrogenase/reductases that are active toward two types of substrates, retinoids and 3alpha-hydroxysteroids [Belyaeva 2003]; epidermal retinol dehydrogenase 2 [Lee 2009, Adams 2017]; RDH-E2 [Lee 2009]; retinol dehydrogenase 2 [Lee 2009]; RDH12 [Moradi 2008]; retinol dehydrogenase 12 [Moradi 2008]; RDH16 [Napoli 2012, Obrochta 2015]; all-trans-retinol dehydrogenase [Yu 2010]; RDH8 [Yu 2010]; RDHE2 [Adams 2017]; RDHE2S [Adams 2017]; retinol dehydrogenase epidermal 2-similar [Adams 2017]; SDR16C5 [Adams 2017]; SDR16C6 [Adams 2017]

Protein in Mus musculus: studied in [Kishore 1980, Zhang 2004, Liden 2006, Pares 2008, Napoli 2012, Chen 2012]; Rdh5 (O55240) [Maeda 2007]; Rdh1 (Q8VIJ7) [Zhang 2001, Obrochta 2015]; Sdr16c6 (Q05A13), Sdr16c5 (Q7TQA3) [Wu 2019]
Natural substrates and products in Mus musculus: retinal + NADH -> retinol + NAD+ [Kishore 1980]; all-trans-retinal + NAD(P)H + H+ -> all-trans-retinol + NAD(P)+ (RDH5 has only a minor in vivo all-trans RDH activity) [Maeda 2007]; all-trans-retinol + NAD+ -> all-trans-retinal + NADH + H+ (RDH1 functions in a path of all-trans-retinoic acid biosynthesis starting early during embryogenesis) [Zhang 2001]; all-trans-retinol-[cellular-retinol-binding-protein] + NAD+ => all-trans-retinal-[cellular-retinol-binding-protein] + NADH + H+ [Napoli 2012]; all-trans-retinol-[cellular-retinol-binding-protein] + NAD+ -> all-trans-retinal-[cellular-retinol-binding-protein] + NADH + H+ [Chen 2012]; all-trans-retinal + NADH + H+ <=> all-trans-retinol + NAD+ [Wu 2019]; all-trans-retinol + NAD+ <=> all-trans-retinal + NADH + H+ [Wu 2019]
Substrates and products in Mus musculus: all-trans-retinal + NAD(P)H + H+ -> all-trans-retinol + NAD(P)+ [Maeda 2007]; 9-cis-retinol + NAD+ -> 9-cis-retinal + NADH + H+ (higher activity with all-trans-retinol versus 9-cis-retinol) [Zhang 2001]; all-trans-retinol + NAD+ -> all-trans-retinal + NADH + H+ (RDH1 has 811fold higher activity with NAD+ versus NADP+. Higher activity with all-trans-retinol versus 9-cis-retinol. Multifunctional enzyme. In addition to retinol dehydrogenase activity, RDH1 has strong 3alpha-hydroxy and weak 17beta-hydroxy steroid dehydrogenase activities) [Zhang 2001]; all-trans-retinol-[cellular-retinol-binding-protein] + NAD+ => all-trans-retinal-[cellular-retinol-binding-protein] + NADH + H+ (RDH interact with/or recognize holo-CRBP1, except for RDH10 that does not access holo-CRBP1 as substrate) [Napoli 2012]; no activity with decanal [Chen 2012]; 11-cis-retinol + NAD+ <=> 11-cis-retinal + NADH + H+ [Wu 2019]; all-trans-retinal + NAD+ <=> all-trans-retinol + NADH + H+ (catalytic efficiency in the reductive direction is lower than in the oxidative direction) [Wu 2019]; all-trans-retinal + NADH + H+ <=> all-trans-retinol + NAD+ (catalytic efficiency in the reductive direction is lower than in the oxidative direction) [Wu 2019]; in addition to all-trans-retinol, RDHE2S recognizes 11-cis-retinol as substrate [Wu 2019]; no activity toward all-trans-retinol is detected using the microsomal and mitochondrial preparations of recombinant murine RDHE2 protein expressed in Spodoptera frugiperda Sf9 cells. But although inactive toward retinol in isolated microsomes, RDHE2 is able to function as a retinol dehydrogenase in intact cells [Wu 2019]
Cofactors in Mus musculus: NAD+ (cofactor) [Kishore 1980]; NADH (cofactor) [Kishore 1980]; NAD+ [Liden 2006, Pares 2008, Napoli 2012, Chen 2012]; NADH [Liden 2006, Pares 2008, Wu 2019]; NAD+ (RDH1 has 811fold higher activity with NAD+ versus NADP+) [Zhang 2001]; NADP+ (RDH1 has 811fold higher activity with NAD+ versus NADP+) [Zhang 2001]; poor activity with NADP+/NADPH [Wu 2019]; NAD+ (preferred cofactor) [Wu 2019]
Inhibitors (-) in Mus musculus: N-ethylmaleimide does not affect the catalytic action of RDH1, but interferes with its approach to holo-CRBP1, interrupting retinol transfer. Modifying RDH with N-ethylmaleimide inhibited holo-CRBP1-supported generation of retinal by 90% [Napoli 2012]
KM in Mus musculus: 0.0022 mM for 9-cis-retinol (pH 8, 37°C) [Zhang 2001]; 0.0026 mM for all-trans-retinol (pH 8, 37°C) [Zhang 2001]; possible Michaelis-Menten relationship between RDH10 and holo-CRBP1 [Napoli 2012]; 0.00087 mM for all-trans-retinol (recombinant enzyme, pH and temperature not specified in the publication) [Wu 2019]; 0.0039 mM for all-trans-retinal (recombinant enzyme, pH and temperature not specified in the publication) [Wu 2019]; 0.011 mM for NADH (recombinant enzyme, pH and temperature not specified in the publication) [Wu 2019]; 0.086 mM for 11-cis-retinol (recombinant enzyme, pH and temperature not specified in the publication) [Wu 2019]; 0.46 mM for NAD+ (recombinant enzyme, pH and temperature not specified in the publication) [Wu 2019]
Function in Mus musculus: evolution (RDH1, RDH10 and DHRS9 are microsomal members of the SDR gene family) [Napoli 2012]; malfunction (deleting the positive charges from the C-terminal end of the leader, and inserting two arginine residues near the N-terminus of the signaling sequence causes 95% inversion from cytoplasmic to luminal: i.e. the mutant L3R/L5R/R16Q/R19Q/R21Q faces the lumen) [Napoli 2012]; metabolism (the enzyme catalyzes the first step in all-trans-retinal biosynthesis, modeling of all-trans-retinal homeostasis, overview) [Napoli 2012]; N-ethylmaleimide does not affect the catalytic action of RDH1, but interferes with its approach to holo-CRBP1, interrupting retinol transfer. The membrane context of RDH affects function [Napoli 2012]; physiological function (RDH1 contributes to a reconstituted pathway of all-trans-retinal biosynthesis, when expressed in intact cells with each of the three retinal dehydrogenases) [Napoli 2012]; evolution (RDHs that catalyze the interconversion of retinal and retinol involved in rhodopsin turnover are members of the family of short chain dehydrogenase/reductases) [Chen 2012]; malfunction (outer segments of rods deficient in Rdh8 fail to reduce all-trans-retinal. Following exposure to light, a leak of retinoids from outer to inner segments is detected in rods from both wild-type and knock-out mice. In cells lacking Rdh8 or Rdh12, EC 1.1.1.300, this leak is mainly all-trans-retinal, overview. Retinal reductase activity is lost in RDH12-deficient mutants) [Chen 2012]; physiological function (in vertebrate rod cells, retinoid dehydrogenases/reductases are critical for reducing the reactive aldehyde all-trans-retinal that is released by photoactivated rhodopsin, to all-trans-retinol. Reduction of all-trans-retinal in vertebrate rod photoreceptors requires the combined action of RDH8 and RDH12. RDH8 in the outer segment provides most of the activity needed to reduce all-trans-retinal generated by the light response, overview) [Chen 2012]; physiological function (energy status regulates all-trans-retinoic acid biosynthesis at the rate-limiting step, catalyzed by retinol dehydrogenases. Six hours after re-feeding, isoform Rdh1 expression decreases 80-90% in liver and brown adipose tissue, relative to mice fasted 16 h. All-trans-retinoic acid in the liver is decreased 44% 3 h after reduced Rdh expression. Oral gavage with glucose or injection with insulin decreases Rdh1 mRNA 50% or greater in mouse liver) [Obrochta 2015]
Function in Mus musculus: malfunction (mice lacking both the epidermal retinol dehydrogenases SDR16C5 and SDR16C6 display accelerated hair growth and enlarged meibomian glands. The upregulation of hair-follicle stem cell genes is consistent with reduced retinoic acid signaling in the skin of the double-knockout mice) [Wu 2019]; malfunction (mice with targeted knockout of the more catalytically active SDR16C6 enzyme have no obvious phenotype, possibly due to functional redundancy, because Sdr16c5 and Sdr16c6 exhibit an overlapping expression pattern during later developmental stages and in adulthood. Mice lacking both epidermal retinol dehydrogenases SDR16C5 and SDR16C6 display accelerated hair growth and enlarged meibomian glands) [Wu 2019]; metabolism (two murine epidermal retinol dehydrogenases, short-chain dehydrogenase/reductase family 16C member 5 (SDR16C5 or RDHE2) and SDR16C6 (RDHE2S), contribute to retinoic acid biosynthesis in living cells and are also essential for the oxidation of retinol to retinaldehyde in vivo) [Wu 2019]; metabolism (two murine epidermal retinol dehydrogenases, short-chain dehydrogenase/reductase family 16C member 5 (SDR16C5 or RDHE2) and SDR16C6 (RDHE2S), contribute to retinoic acid biosynthesis in living cells and are also essential for the oxidation of retinol to retinaldehyde in vivo. RDHE2S is a more active enzyme than RDHE2) [Wu 2019]; physiological function (the epidermal retinol dehydrogenase short-chain dehydrogenase/reductase family 16C member 5 (SDR16C5 or RDHE2) contributes to retinoic acid biosynthesis in living cells and is also essential for the oxidation of retinol to retinaldehyde in vivo. The retinol dehydrogenase activities of murine SDR16C5 and SDR16C6 enzymes are not critical for survival but are responsible for most of the retinol dehydrogenase activity in skin, essential for the regulation of the hair-follicle cycle, and required for the maintenance of both sebaceous and meibomian glands) [Wu 2019]; physiological function (the epidermal retinol dehydrogenase short-chain dehydrogenase/reductase family 16C member 6 (SDR16C6 or RDHE2S) contributes to retinoic acid biosynthesis in living cells and is also essential for the oxidation of retinol to retinaldehyde in vivo. RDHE2S is a more active enzyme than RDHE2. The upregulation of hair-follicle stem cell genes is consistent with reduced retinoic acid signaling in the skin of the double-knockout mice. The retinol dehydrogenase activities of murine SDR16C5 and SDR16C6 enzymes are not critical for survival but are responsible for most of the retinol dehydrogenase activity in skin, essential for the regulation of the hair-follicle cycle, and required for the maintenance of both sebaceous and meibomian glands) [Wu 2019]
Expression in Mus musculus: down-regulated (oral gavage with glucose or injection with insulin decreases Rdh1 mRNA 50% or greater in mouse liver) [Obrochta 2015]
Localisation in Mus musculus: endoplasmic reticulum (facing the cytoplasm, mutants lacking amino-terminal 18 or 30 amino acids do not localize to endoplasmic reticulum but to mitochondria instead. Deletion mutant lacking 28 C-terminal amino acids localizes both to microsomal and mitochondrial fractions. Deletion of both 18 N-terminal and 28 C-terminal amino acids leeds to overwhelming detection in mitochondria. Fusion of N-terminal 22 amino acids of enzyme with green fluorescent protein localizes in endoplasmic reticulum. Fusion of N-terminal 18 amino acids of enzyme with green fluorescent protein shows diffuse localization. Fusion of green fluorescent protein with C-terminal 29 amino acids of enzyme shows diffuse cytoplasmic and nuclear localization) [Zhang 2004]; mitochondrion [Zhang 2004]; endoplasmic reticulum membrane (cytoplasmic or lumenal facing, RDH1. An N-terminal signaling sequence of 22 residues anchors RDH1 in the endoplasmic reticulum projecting into the cytoplasm) [Napoli 2012]; microsome (80-94% of all enzyme activity) [Napoli 2012]; photoreceptor outer segment [Chen 2012]; microsome (enzyme RDHE2S is localized primarily in the microsomal membranes) [Wu 2019]

References:
[Kishore 1980] Kishore, G.S.; Boutwell, R.K. Enzymatic oxidation and reduction of retinal by mouse epidermis (1980), Biochem. Biophys. Res. Commun., 94, 1381-1386.
[Gough 1998] Gough, W.H.; VanOoteghem, S.; Sint, T.; Kedishvili, N.Y. cDNA cloning and characterization of a new human microsomal NAD+-dependent dehydrogenase that oxidizes all-trans-retinol and 3alpha-hydroxysteroids (1998), J. Biol. Chem., 273, 19778-19785.
[Jurukovski 1999] Jurukovski, V.; Markova, N.G.; Karaman-Jurukovska, N.; Randolph, R.K.; Su, J.; Napoli, J.L.; Simon, M. Cloning and characterization of retinol dehydrogenase transcripts expressed in human epidermal keratinocytes (1999), Mol. Genet. Metab., 67, 62-73.
[Karlsson 2003] Karlsson, T.; Vahlquist, A.; Kedishvili, N.; Torma, H. 13-cis-retinoic acid competitively inhibits 3alpha-hydroxysteroid oxidation by retinol dehydrogenase RoDH-4: a mechanism for its anti-androgenic effects in sebaceous glands? (2003), Biochem. Biophys. Res. Commun., 303, 273-278.
[Lapshina 2003] Lapshina, E.A.; Belyaeva, O.V.; Chumakova, O.V.; Kedishvili, N.Y. Differential recognition of the free versus bound retinol by human microsomal retinol/sterol dehydrogenases: characterization of the holo-CRBP dehydrogenase activity of RoDH-4 (2003), Biochemistry, 42, 776-784.
[Zhang 2004] Zhang, M.; Hu, P.; Napoli, J.L. Elements in the N-terminal signaling sequence that determine cytosolic topology of short-chain dehydrogenases/reductases. Studies with retinol dehydrogenase type 1 and cis-retinol/androgen dehydrogenase type 1 (2004), J. Biol. Chem., 279, 51482-51489.
[Gallego 2006] Gallego, O.; Belyaeva, O.V.; Porte, S.; Ruiz, F.X.; Stetsenko, A.V.; Shabrova, E.V.; Kostereva, N.V.; Farres, J.; Pares, X.; Kedishvili, N.Y. Comparative functional analysis of human medium-chain dehydrogenases, short-chain dehydrogenases/reductases and aldo-keto reductases with retinoids (2006), Biochem. J., 399, 101-109.
[Liden 2006] Liden, M.; Eriksson, U. Understanding retinol metabolism: Structure and function of retinol dehydrogenases (2006), J. Biol. Chem., 281, 13001-13004.
[Maeda 2007] Maeda, A.; Maeda, T.; Sun, W.; Zhang, H.; Baehr, W.; Palczewski, K. Redundant and unique roles of retinol dehydrogenases in the mouse retina (2007), Proc. Natl. Acad. Sci. USA, 104, 19565-19570.
[Takahashi 2009] Takahashi, Y.; Moiseyev, G.; Farjo, K.; Ma, J.X. Characterization of key residues and membrane association domains in retinol dehydrogenase 10 (2009), Biochem. J., 419, 113-122.
[Pares 2008] Pares, X.; Farres, J.; Kedishvili, N.; Duester, G. Medium- and short-chain dehydrogenase/reductase gene and protein families: Medium-chain and short-chain dehydrogenases/reductases in retinoid metabolism (2008), Cell. Mol. Life Sci., 65, 3936-3949.
[Belyaeva 2003] Belyaeva, O.V.; Chetyrkin, S.V.; Kedishvili, N.Y. Characterization of truncated mutants of human microsomal short-chain dehydrogenase/reductase RoDH-4 (2003), Chem. Biol. Interact., 143-144, 279-287.
[Lee 2009] Lee, S.A.; Belyaeva, O.V.; Kedishvili, N.Y. Biochemical characterization of human epidermal retinol dehydrogenase 2 (2009), Chem. Biol. Interact., 178, 182-187.
[Zhang 2001] Zhang, M. Chen, W.; Smith, S.M.; Napoli, J.L.: Molecular characterization of a mouse short chain dehydrogenase/reductase active with all-trans-retinol in intact cells, mRDH1 (2001), J. Biol. Chem., 276, 44083-44090.
[Moradi 2008] Moradi, P.; Mackay, D.; Hunt, D.; Moore, A. Focus on molecules: Retinol dehydrogenase 12 (RDH12) (2008), Exp. Eye Res., 87, 160-161.
[Napoli 2012] Napoli, J.L. Physiological insights into all-trans-retinoic acid biosynthesis (2012), Biochim. Biophys. Acta, 1821, 152-167.
[Chen 2012] Chen, C.; Thompson, D.A.; Koutalos, Y. Reduction of all-trans-retinal in vertebrate rod photoreceptors requires the combined action of RDH8 and RDH12 (2012), J. Biol. Chem., 287, 24662-24670.
[Yu 2010] Yu, Y.S.; Wang, L.L.; Shen, Y.; Yap, M.K.; Yip, S.P.; Han, W. Investigation of the association between all-trans-retinol dehydrogenase (RDH8) polymorphisms and high myopia in Chinese (2010), J. Zhejiang Univ. Sci. B, 11, 836-841.
[Adams 2017] Adams, M.K.; Lee, S.A.; Belyaeva, O.V.; Wu, L.; Kedishvili, N.Y. Characterization of human short chain dehydrogenase/reductase SDR16C family members related to retinol dehydrogenase 10 (2017), Chem. Biol. Interact., 276, 88-94.
[Adams 2014] Adams, M.K.; Belyaeva, O.V.; Wu, L.; Kedishvili, N.Y. The retinaldehyde reductase activity of DHRS3 is reciprocally activated by retinol dehydrogenase 10 to control retinoid homeostasis (2014), J. Biol. Chem., 289, 14868-14880.
[Obrochta 2015] Obrochta, K.M.; Krois, C.R.; Campos, B.; Napoli, J.L. Insulin regulates retinol dehydrogenase expression and all-trans-retinoic acid biosynthesis through FoxO1 (2015), J. Biol. Chem., 290, 7259-7268.
[Wu 2019] Wu, L.; Belyaeva, O.V.; Adams, M.K.; Klyuyeva, A.V.; Lee, S.A.; Goggans, K.R.; Kesterson, R.A.; Popov, K.M.; Kedishvili, N.Y. Mice lacking the epidermal retinol dehydrogenases SDR16C5 and SDR16C6 display accelerated hair growth and enlarged meibomian glands (2019), J. Biol. Chem., 294, 17060-17074 .